Curated chemical-gene interactions, Comparative Toxicogenomics Database
Organism: Mus musculus

Interactions in context:
- the compound inhibits the reaction [tabun results in decreased activity of ACHE protein] (PMID 29772260)
- the compound inhibits the reaction [VX-agent results in decreased activity of ACHE protein] (PMID 22013137)
- [asoxime chloride co-treated with the compound] inhibits the reaction [VX-agent results in decreased activity of ACHE protein] (PMID 22013137)
- the compound inhibits the reaction [tabun results in decreased activity of BCHE protein] (PMID 29772260)

Compound: 1-(4-carbamoylpyridinium)-4-(4-hydroxyiminomethylpyridinium)but-2-ene (MeSH C524716)
